MNXR180473: Dihydropteroate Synthase

Reaction: diphosphate + 7,8-dihydropteroate = 4-aminobenzoate + Dihydropterin-CH2OH-Pyrophosphate
Not balanced or not checked.
Compounds:
- diphosphate (MNXM11; chebi:33019), HO7P2, charge -3, SMILES [H]OP(=O)([O-])OP(=O)([O-])[O-]
- 7,8-dihydropteroate (MNXM722728; chebi:17839), C14H13N6O3, charge -1, SMILES NC1=NC2=C(N=C(CNC3=CC=C(C(=O)[O-])C=C3)CN2)C(=O)N1
- 4-aminobenzoate (MNXM421; chebi:17836), C7H6NO2, charge -1, SMILES NC1=CC=C(C(=O)[O-])C=C1
- Dihydropterin-CH2OH-Pyrophosphate (MNXM511443; seedM:cpd29984)
EC numbers: 2.5.1.15 (dihydropteroate synthase)

The same reaction in each source database:
- ModelSEED rxn33974 (Dihydropteroate Synthase; JM_Cre_331): ABEE + Dihydropterin-CH2OH-Pyrophosphate = PPi + Dihydropteroate
